Organism: Homo sapiens
Source: DisGeNet, disease

Members (10):
- CPLX1, PMP22, POMC, RAPGEF2, SAMD12, SCN1A, SCN9A, STXBP1, TBC1D24, TNRC6A

Category: Epilepsy, Myoclonic, Infantile